L-methionine biosynthesis via salvage pathway in Rattus norvegicus (Rat)

Class: Amino-acid biosynthesis

Sub-pathway: L-methionine from S-methyl-5-thio-alpha-D-ribose 1-phosphate
Step 1 of 6: Methylthioribose-1-phosphate isomerase, gene Mri1, UniProt Q5HZE4, EC 5.3.1.23
  5-(methylsulfanyl)-alpha-D-ribose 1-phosphate = 5-(methylsulfanyl)-D-ribulose 1-phosphate [RHEA:19989]
  Location: Cytoplasm. Nucleus
  Function: Catalyzes the interconversion of methylthioribose-1-phosphate (MTR-1-P) into methylthioribulose-1-phosphate (MTRu-1-P).
  Evidence for the pathway: by sequence model
Step 3 of 6: Enolase-phosphatase E1, gene Enoph1, UniProt Q5PPH0, EC 3.1.3.77
  5-methylsulfanyl-2,3-dioxopentyl phosphate + H2O = 1,2-dihydroxy-5-(methylsulfanyl)pent-1-en-3-one + phosphate [RHEA:21700]
  Cofactors: Mg(2+)
  Location: Cytoplasm. Nucleus
  Evidence for the pathway: by sequence model
Step 4 of 6: Enolase-phosphatase E1, gene Enoph1, UniProt Q5PPH0, EC 3.1.3.77
  5-methylsulfanyl-2,3-dioxopentyl phosphate + H2O = 1,2-dihydroxy-5-(methylsulfanyl)pent-1-en-3-one + phosphate [RHEA:21700]
  Cofactors: Mg(2+)
  Location: Cytoplasm. Nucleus
  Function: Bifunctional enzyme that catalyzes the enolization of 2,3-diketo-5-methylthiopentyl-1-phosphate (DK-MTP-1-P) into the intermediate 2-hydroxy-3-keto-5-methylthiopentenyl-1-phosphate (HK-MTPenyl-1-P), which is then dephosphorylated to form the acireductone 1,2-dihydroxy-3-keto-5-methylthiopentene (DHK-MTPene).
  Evidence for the pathway: by sequence model
Step 5 of 6: Acireductone dioxygenase, gene Adi1, UniProt Q562C9, EC 1.13.11.54, 1.13.11.53
  1,2-dihydroxy-5-(methylsulfanyl)pent-1-en-3-one + O2 = 4-methylsulfanyl-2-oxobutanoate + formate + 2 H(+) [RHEA:24504]
  1,2-dihydroxy-5-(methylsulfanyl)pent-1-en-3-one + O2 = 3-(methylsulfanyl)propanoate + CO + formate + 2 H(+) [RHEA:14161]
  Cofactors: Fe(2+), Ni(2+)
  Location: Cytoplasm. Nucleus. Cell membrane; Peripheral membrane protein; Cytoplasmic side
  Evidence for the pathway: by sequence model
